tutin
Rattus norvegicus, Comparative Toxicogenomics Database, MeSH C009614

Effects on cell and tissue processes:
- tutin results in decreased spike train, in Brain, Neurons (PMID 29432603)
